Organism: Mus musculus
Assembly: Heteropentamer

Components:
Gabrd (Gamma-aminobutyric acid receptor subunit delta, UniProt P22933), 1 copy
Gabrb2 (Gamma-aminobutyric acid receptor subunit beta-2, UniProt P63137), 2 copies
Gabra4 (Gamma-aminobutyric acid receptor subunit alpha-4, UniProt Q9D6F4), 2 copies

Ligands: Gamma-aminobutyric acid (CHEBI:16865)
Rhea reactions: RHEA:29823
Evidence: biological system reconstruction evidence based on homology evidence used in manual assertion (ECO:0005610)
References: PMID 34417930, PMID 18790874

Complex: GABA-A receptor, alpha4-beta2-delta
Complex Portal accession: CPX-2988
Also called: GABRA4-GABRB2-GABRD receptor; Gamma-aminobutyric acid (GABA-A) receptor; GABA-A (a4-b2-d) receptor; GABA-A receptor alpha4-beta2-delta

Ligand-gated chloride channel which acts as the main driver of fast inhibitory neurotransmission in the nervous system. GABA (CHEBI:16865), the major inhibitory neurotransmitter in the vertebrate brain, mediates neuronal inhibition by binding to the GABA/benzodiazepine receptor and opening a chloride ion-selective pore. GABA-A receptors assemble in specific combinations of receptor subunits from a pool of nineteen in a cell-type specific manner, giving rise to receptors with distinct distributions and functions in both physiological and disease states. Their many allosteric sites, which bind compounds with anticonvulsant, anti-anxiety, analgesic, sedative and anaesthetic properties make GABA-A receptors attractive drug targets.

Properties: Receptor components comprise an extracellular domain (ECD) rich in beta-sheets, a transmembrane domain (TMD) consisting of four alpha helices, and two intracellular, unstructured loops; a short M1-2 and a longer M3-4 loop, connecting the alpha-helices. The ECDs harbor the sites for the natural agonist GABA and drugs, such as benzodiazepines, while the TMD hosts the binding site for allosteric modulators such as endogenous neurosteroids.

Gene Ontology: GABA-A receptor activity (GO:0004890); chloride channel activity (GO:0005254); gamma-aminobutyric acid signaling pathway (GO:0007214); benzodiazepine receptor activity (GO:0008503); synaptic transmission, GABAergic (GO:0051932); GABA-A receptor complex (GO:1902711)